CPDQT-15 (cpd29743) in ModelSEED biochemistry

Formed in:
- S-Adenosyl-L-methionine + 2-nonaprenyl-6-hydroxyphenol <=> S-Adenosyl-homocysteine + CPDQT-15 (rxn31063)
Consumed in:
- O2 + CPDQT-15 <=> CPDQT-14 (rxn31062)